Relations of Homo sapiens BANP in PhosphoSitePlus, through Pathway Commons

BANP has its phosphorylation controlled by MAPK1 [PMID 26080397]; MAPK3 [PMID 26080397].